# Mimiviridae putative papain-like cysteine peptidase
KEGG ortholog K26840

Functional classification:
- KEGG Orthology (KO) > Not Included in Pathway or Brite > Unclassified: genetic information processing > Viral proteins
